MNXR188079: Succinate:ubiquinone oxidoreductase

Reaction: succinate (MNXM25) + ubiquinone-2 (MNXM723089) = ubiquinol-6 (MNXM5319) + fumarate (MNXM737340)
Not balanced or not checked.
Compounds:
- succinate (MNXM25; chebi:30031), C4H4O4, charge -2, SMILES O=C([O-])CCC(=O)[O-]
- ubiquinone-2 (MNXM723089; chebi:46372), C19H26O4, charge 0, SMILES COC1=C(OC)C(=O)C(C/C=C(\C)CCC=C(C)C)=C(C)C1=O
- ubiquinol-6 (MNXM5319; chebi:52970), C39H60O4, charge 0, SMILES COC1=C(O)C(C)=C(C/C=C(\C)CC/C=C(\C)CC/C=C(\C)CC/C=C(\C)CC/C=C(\C)CCC=C(C)C)C(O)=C1OC
- fumarate (MNXM737340; chebi:29806), C4H2O4, charge -2, SMILES O=C([O-])/C=C/C(=O)[O-]
EC numbers: 1.3.5.1 (succinate dehydrogenase)

The same reaction in each source database:
- ModelSEED rxn48571 (Succinate:ubiquinone oxidoreductase; R02164): Succinate + Q = Fumarate + Ubiquinol-6
